Target: RHD
Organism: Homo sapiens
Identifier: Q02161
Protein name: Blood group Rh(D) polypeptide

Regulation collected from pathway and interaction resources:
AR (Androgen receptor) induces transcription of RHD [ExTRI, HTRIdb; PMID 22074952, 20610535]
FOXP3 (Forkhead box protein P3) regulates transcription of RHD [HTRIdb; PMID 20554955]

Intercellular roles and location: plasma membrane, transmembrane